Molecular mechanisms linking mitochondrial dysfunction and HACE
Oxygen metabolism abnormalities and high-altitude cerebral edema. Zhi Li, et al. Front Immunol. 2025;16(NA). PMC11961428, F6

Molecular mechanisms linking mitochondrial dysfunction and HACE. The illustrated diagram delineates the five primary pathways through which mitochondrial dysfunction influences the cellular environment in the context of HH. These pathways include energy metabolism, mitochondrial biogenesis, mitochondrial apoptosis, mitochondrial dynamics, and mitophagy. Additionally, the diagram elucidates the specific molecular mechanisms underlying each pathway. The activation of AMPA and NMDA receptors leads to mitochondrial calcium (Ca2+) overload, resulting in the opening of the mitochondrial permeability transition pore (mPTP), which subsequently activates the caspase cascade and induces cell death. Damage to mitochondrial DNA (mtDNA) results in decreased oxidative phosphorylation (OXPHOS) activity and increased ROS levels. Calcium overload, mPTP opening, mtDNA damage, and oxidative stress are potential contributors to mitochondrial dysfunction following HACE. ↑, promotional effect; ⊥, inhibitive effect. OCR, oxygen consumption rate MCU, mitochondrial calcium uniporter; MPTP, mitochondrial permeability transition pore

Automatic matches of the figure's words to Homo sapiens gene names (unchecked): PPARGC1A, PRKAA1, PRKAA2, PRKAB1, PRKAB2, PRKAG1, PRKAG2, PRKAG3, GTF2H1, SQSTM1, KHDRBS1, NUP62, DCTN4, KEAP1, UTRN, DENR, GABPA, NFE2L2, MMP1, MMP2, MMP3, MMP7, MMP8, MMP9, MMP10, MMP11, MMP12, MMP13, MMP14, MMP15, MMP16, MMP17, MMP19, MMP20, MMP21, MMP23B, MMP24, MMP25, MMP26, MMP27, MMP28, ATP8A2, NFE2L1, HMOX1, NLRP3, CASP1, CASP2, CASP4, CASP5, CASP6, CASP8, CASP9, CASP10, CASP12, CASP14, CASP3, CASP7, SARDH, SDHB, SORD, SDS, SOD1, SOD2, SOD3
